bixin aldehyde (cpd24996) in ModelSEED biochemistry

formula C24H28O2, charge 0, mass 348.0; SMILES CC(/C=C/C=O)=C\C=C\C(C)=C\C=C\C=C(C)\C=C\C=C(C)\C=C\C=O; InChIKey IMKFJOUBSRCEPD-DBTAAFGWSA-N

MetaCyc CPD-7968

Formed in:
- 2 O2 + Lycopene => 2 Sulcatone + bixin aldehyde (rxn24714, EC 1.13.12.-)
Consumed in:
- NAD + O2 + bixin aldehyde => NADH + H+ + Norbixin (rxn24715, EC 1.2.1.-)
- H2O + NADP + 18 H+ + bixin aldehyde => NADPH + 2-Hydroxytetracosanoic acid (rxn36562, EC 1.2.1.5)
- H2O + NAD + 18 H+ + bixin aldehyde => NADH + 2-Hydroxytetracosanoic acid (rxn36563, EC 1.2.1.5)
- 2 H2O + 2 NAD + bixin aldehyde => 2 NADH + 4 H+ + Norbixin (rxn46244)